Organism: Vibrio vulnificus (strain CMCP6)

Sub-pathway: heme O from protoheme
Step 1 of 1: Protoheme IX farnesyltransferase, gene cyoE (VV2_0560), UniProt Q8D6H2, EC 2.5.1.141
  heme b + (2E,6E)-farnesyl diphosphate + H2O = Fe(II)-heme o + diphosphate [RHEA:28070]
  Location: Cell inner membrane; Multi-pass membrane protein
  Function: Converts heme B (protoheme IX) to heme O by substitution of the vinyl group on carbon 2 of heme B porphyrin ring with a hydroxyethyl farnesyl side group.
  Evidence for the pathway: by sequence model

Pathway: heme O biosynthesis (porphyrin-containing compound metabolism) in Vibrio vulnificus (strain CMCP6).
